Reaction: a di-trans,poly-cis-dolichyl phosphate (MNXM1560871) + a alpha-D-Glc-(1->2)-alpha-D-Glc-(1->3)-alpha-D-Glc-(1->3)-alpha-D-Man-(1->2)-alpha-D-Man-(1->2)-alpha-D-Man-(1->3)-[alpha-D-Man-(1->2)-alpha-D-Man-(1->3)-[alpha-D-Man-(1->2)-alpha-D-Man-(1->6)]-alpha-D-Man-(1->6)]-beta-D-Man-(1->4)-beta-D-GlcNAc-(1->4)-alpha-D-GlcNAc-diphospho-di-trans,poly-cis-dolichol (MNXM1560882) = a di-trans,poly-cis-dolichyl beta-D-glucosyl phosphate (MNXM1560875) + an alpha-D-Glc-(1->3)-alpha-D-Glc-(1->3)-alpha-D-Man-(1->2)-alpha-D-Man-(1->2)-alpha-D-Man-(1->3)-[alpha-D-Man-(1->2)-alpha-D-Man-(1->3)-[alpha-D-Man-(1->2)-alpha-D-Man-(1->6)]-alpha-D-Man-(1->6)]-beta-D-Man-(1->4)-beta-D-GlcNAc-(1->4)-alpha-D-GlcNAc-diphospho-di-trans,poly-cis-dolichol (MNXM1560892)
Not balanced or not checked.
Compounds:
- a di-trans,poly-cis-dolichyl phosphate (MNXM1560871; rheaP:19498)
- a alpha-D-Glc-(1->2)-alpha-D-Glc-(1->3)-alpha-D-Glc-(1->3)-alpha-D-Man-(1->2)-alpha-D-Man-(1->2)-alpha-D-Man-(1->3)-[alpha-D-Man-(1->2)-alpha-D-Man-(1->3)-[alpha-D-Man-(1->2)-alpha-D-Man-(1->6)]-alpha-D-Man-(1->6)]-beta-D-Man-(1->4)-beta-D-GlcNAc-(1->4)-alpha-D-GlcNAc-diphospho-di-trans,poly-cis-dolichol (MNXM1560882; rheaP:19512)
- a di-trans,poly-cis-dolichyl beta-D-glucosyl phosphate (MNXM1560875; rheaP:19502)
- an alpha-D-Glc-(1->3)-alpha-D-Glc-(1->3)-alpha-D-Man-(1->2)-alpha-D-Man-(1->2)-alpha-D-Man-(1->3)-[alpha-D-Man-(1->2)-alpha-D-Man-(1->3)-[alpha-D-Man-(1->2)-alpha-D-Man-(1->6)]-alpha-D-Man-(1->6)]-beta-D-Man-(1->4)-beta-D-GlcNAc-(1->4)-alpha-D-GlcNAc-diphospho-di-trans,poly-cis-dolichol (MNXM1560892; rheaP:19522)

The same reaction in each source database:
- Rhea: an alpha-D-Glc-(1->3)-alpha-D-Glc-(1->3)-alpha-D-Man-(1->2)-alpha-D-Man-(1->2)-alpha-D-Man-(1->3)-[alpha-D-Man-(1->2)-alpha-D-Man-(1->3)-[alpha-D-Man-(1->2)-alpha-D-Man-(1->6)]-alpha-D-Man-(1->6)]-beta-D-Man-(1->4)-beta-D-GlcNAc-(1->4)-alpha-D-GlcNAc-diphospho-di-trans,poly-cis-dolichol + a di-trans,poly-cis-dolichyl beta-D-glucosyl phosphate = a alpha-D-Glc-(1->2)-alpha-D-Glc-(1->3)-alpha-D-Glc-(1->3)-alpha-D-Man-(1->2)-alpha-D-Man-(1->2)-alpha-D-Man-(1->3)-[alpha-D-Man-(1->2)-alpha-D-Man-(1->3)-[alpha-D-Man-(1->2)-alpha-D-Man-(1->6)]-alpha-D-Man-(1->6)]-beta-D-Man-(1->4)-beta-D-GlcNAc-(1->4)-alpha-D-GlcNAc-diphospho-di-trans,poly-cis-dolichol + a di-trans,poly-cis-dolichyl phosphate + H(+)

Names: dolichyl-P-Glc:Glc2Man9GlcNAc2-PP-dolichol alpha-1,2-glucosyltransferase
EC numbers: 2.4.1.256 (dolichyl-P-Glc:Glc2Man9GlcNAc2-PP-dolichol alpha-1,2-glucosyltransferase)
Source identifiers: Rhea 29543
MetaNetX MNXR166588
